MNXR120592: reaction in the MetaNetX namespace

Reaction: a NifB protein (MNXM164478) + a NifEN protein complex carrying an L-cluster (MNXM164482) = a NifB protein carrying an L-cluster (MNXM164480) + a NifEN protein complex (MNXM164481)
Not balanced or not checked.
Compounds:
- a NifB protein (MNXM164478; metacycM:NifB), C6H10N2O2S2*4, charge 0, SMILES [*]N[C@@H](CS)C(=O)[*][*]N[C@@H](CS)C([*])=O
- a NifEN protein complex carrying an L-cluster (MNXM164482; metacycM:NifEN-L-clutser)
- a NifB protein carrying an L-cluster (MNXM164480; metacycM:NifB-with-L-cluster)
- a NifEN protein complex (MNXM164481; metacycM:NifEN), C10H16N4O4S2*6, charge 0, SMILES [*]N[C@@H](CS)C(=O)[*][*]N[C@@H](CS)C(=O)[*][*]N[C@@H](CC(N)=O)C([*])=O

The same reaction in each source database:
- MetaCyc RXN-17026: a NifB protein carrying an L-cluster + a NifEN protein complex => a NifEN protein complex carrying an L-cluster + a NifB protein
